EC 5.4.2.13: phosphogalactosamine mutase

Class: Isomerases (EC 5.-.-.-) > Intramolecular transferases (EC 5.4.-.-) > Phosphotransferases (phosphomutases) (EC 5.4.2.-)
Reaction catalysed:
- D-galactosamine 6-phosphate = alpha-D-galactosamine 1-phosphate
Rhea reactions: D-galactosamine 6-phosphate = alpha-D-galactosamine 1-phosphate (RHEA:46048)
Comments:
- The enzyme, characterized from the archaeon Sulfolobus tokodaii, is also active toward D-glucosamine 6-phosphate (cf. EC 5.4.2.10).
Cofactors recorded on its proteins: Mg(2+) (1)

Swiss-Prot proteins (1 in 1 organisms):
- Sulfurisphaera tokodaii (strain DSM 16993 / JCM 10545 / NBRC 100140 / 7) (Sulfolobus tokodaii): STK_02420 (Q976E4)
